Organism: Homo sapiens
Source: Matrisome, subsubclass

Members (11):
CCN1, CCN2, CCN3, CCN4, CCN5, CCN6, E5RG88, F8WC24, G3V0J1, O95958, Q3T1A9

Category: CCN Family